Phospholipid metabolism in Rhodobacter capsulatus (Rhodopseudomonas capsulata)

Class: Lipid metabolism

Member: Phosphate acyltransferase, gene plsX, UniProt P30789, EC 2.3.1.274
  a fatty acyl-[ACP] + phosphate = an acyl phosphate + holo-[ACP] [RHEA:42292]
  Location: Cytoplasm
  Function: Catalyzes the reversible formation of acyl-phosphate (acyl-PO(4)) from acyl-[acyl-carrier-protein] (acyl-ACP). This enzyme utilizes acyl-ACP as fatty acyl donor, but not acyl-CoA.
  Evidence for the pathway: by sequence model
